cyfluthrin
Anopheles gambiae, Comparative Toxicogenomics Database, MeSH C052570

Effects on cell and tissue processes:
- [Pesticides results in decreased response to pyrethroid] which results in decreased susceptibility to cyfluthrin (PMID 28168834)
